Crosstalk of the Wnt/Beta-Catenin Signaling Pathway in the Induction of Apoptosis on Cancer Cells
Crosstalk of the Wnt/β-Catenin Signaling Pathway in the Induction of Apoptosis on Cancer Cells. Cristina Trejo-Solis, et al. Pharmaceuticals (Basel). 2021 Sep;14(9):871. PMC8465904, F4

Suggested pathway initiated by β-catenin to promote the induction of apoptotic cell death on cancer cells. β-catenin can be stabilized by the Wnt/β-catenin pathway and/or the EGF and TGF-β signaling pathways. β-catenin can bind and activate TCF4/LEF, which may activate the transcription of p53 and c-myc. C-myc can increase the genic expression of p14ARF, fas, Trail, fasR, and DR4/5. FasR and DR4/5 activate the apoptotic extrinsic pathway, which is initiated by the binding of their respective ligands. This leads to the autoactivation of caspases-8 and -10, which in turn promote the catalytic activation of the effector caspase-3. Another target of caspase-8 is the pro-apoptotic protein Bid, which is hydrolyzed to tBid, inducing Bax oligomerization and mitochondrial depolarization with release of cyt c. Along with the activation of caspase-9, these events amplify the apoptotic pathway. On the other hand, p14ARF inhibits mdm2, which induces the ubiquitination and ensuing degradation of p53. p53 can induce apoptosis via transactivation of pro-apoptotic genes such as Noxa, Puma, Bax, and Bid, which inhibit the Bcl-2 and BclXL anti-apoptotic proteins. p53 also acts by directly inhibiting BclXL and Bcl-2 in the mitochondria, inducing the permeabilization of the mitochondrial outer membrane, with the ensuing release of cyt c y the activation of apoptosis intrinsic pathway. Furthermore, p53 induces c-myc genic expression. Continue arrows (↓) indicate activation, arrows with (⊥) indicate inhibition.

Candidate Homo sapiens genes, from OCR of the figure and alias matching: AIR, APC, GSK3B, CTNNB1, FAS, BAX, BID, MDM2, FADD
